PD 123319
Ovis aries, Comparative Toxicogenomics Database, MeSH C073402

PD 123319 results in decreased expression of mRNA:
- AGTR1 (PMID 11705791)
